Curated chemical-gene interactions, Comparative Toxicogenomics Database
Organism: Homo sapiens

Interactions in context:
- the compound inhibits the reaction [SLC6A2 protein results in increased import of Biogenic Monoamines analog] (PMID 28506818)
- the compound inhibits the reaction [SLC6A2 protein results in increased import of Fluorescent Dyes] (PMID 28506818)
- the compound inhibits the reaction [SLC6A3 protein results in increased import of Biogenic Monoamines analog] (PMID 28506818)
- the compound inhibits the reaction [SLC6A3 protein results in increased import of Fluorescent Dyes] (PMID 28506818)
- the compound inhibits the reaction [SLC6A4 protein results in increased import of Biogenic Monoamines analog] (PMID 28506818)
- the compound inhibits the reaction [SLC6A4 protein results in increased import of Fluorescent Dyes] (PMID 28506818)

Compound: 2-(4-bromo-2,5-dimethoxyphenyl)ethylamine (MeSH C079321)
